Reaction: H2O + Inositol 4,5-bisphosphate <-> Phosphate + myo-Inositol 4-phosphate (SABIO-RK)
MetaNetX Reaction: MNXR133599

Schizosaccharomyces pombe: phosphoinositide 5-phosphatase (EC 3.1.3.36), syj1 (O43001). Source: Comparative mechanistic and substrate specificity study of inositol polyphosphate 5-phosphatase Schizosaccharomyces pombe Synaptojanin and SHIP2 (PMID 15316017).
  - H2O + Inositol 4,5-bisphosphate => myo-Inositol 4-phosphate + Phosphate; cofactor Mg2+; recombinant; pH 7.4, 30 °C; concentration(Mg2+) 0.001 M, kcat 10.5 ± 0.5 s^-1, kcat/Km(Inositol 4,5-bisphosphate) 1.38e+05 ± 2000 M^-1 s^-1, Km(Inositol 4,5-bisphosphate) 7.59e-05 ± 7.7e-06 M